# TMTC1
Organism: Homo sapiens
Identifier: Q8IUR5
Protein name: Protein O-mannosyl-transferase TMTC1

Regulation collected from pathway and interaction resources:
E2F4 (Transcription factor E2F4) regulates transcription of TMTC1 [HTRIdb; PMID 17531812]

Intercellular roles and location: intracellular, transmembrane